Organism: Homo sapiens
EC: 2.3.1.225

Reactions:
Palmityl-CoA+protein-cysteine = S-palmitoyl protein + Coenzyme A (experimental data)

Associated metabolites:
Palmityl-CoA; Coenzyme A

Gene Ontology:
Cellular component: integral to membrane
Molecular function: metal ion binding; zinc ion binding; transferase activity, transferring acyl groups

Protein: Putative palmitoyltransferase ZDHHC22 (gene ZDHHC22, UniProt Q8N966, HMDBP12022, locus 14q24.3); also called Zinc finger DHHC domain-containing protein 22, DHHC-22